Curated chemical-gene interactions, Comparative Toxicogenomics Database
Organism: Canis lupus familiaris

Effects on cell and tissue processes:
- the compound affects cell growth, in Bone Marrow, Mesoderm, Enterocytes, Cells, Cultured (PMID 25976427)
- the compound affects cell growth, in Bone Marrow, Mesoderm, Stem Cells, Cells, Cultured (PMID 25976427)
- the compound results in decreased cell population proliferation, in Kidney Tubules, Proximal, Cells, Cultured (PMID 25458622)

Compound: Xylitol (MeSH D014993)
